LRRC8E
Organism: Homo sapiens
Identifier: Q6NSJ5
Protein name: Volume-regulated anion channel subunit LRRC8E

Regulation collected from pathway and interaction resources:
- Binding partners, no direction known: TRIM2 [HINT, HuRI, IntAct; PMID 33961781, 21516116, 32296183]

Intercellular roles and location: intracellular, ion channel, plasma membrane, transmembrane, transporter